Target: SALL4
Organism: Homo sapiens
Identifier: Q9UJQ4
Protein name: Sal-like protein 4

Regulation collected from pathway and interaction resources:
CRBN (Protein cereblon) inhibits SALL4 [BioGRID, HINT, SIGNOR; PMID 32929090, 36701892, 30190590, 30385546, 32251415, 33470442, 38086859, 32071327]
Signalling regulators without a cited paper, each activates SALL4: CTNNB1, HNF4A, LEF1, TCF7L2 [Wang]
SALL4 (Sal-like protein 4) induces transcription of SALL4 [NTNU.Curated, TRRUST, DoRothEA confidence D; PMID 20505821, 22128185]
LEF1 (Lymphoid enhancer-binding factor 1) induces transcription of SALL4 [ExTRI, FANTOM4, NTNU.Curated, DoRothEA confidence D; PMID 16899215]
POU5F1 (POU domain, class 5, transcription factor 1) induces transcription of SALL4 [Pavlidis2021; PMID 25851587]
POU5F1+SOX2 complex induces transcription of SALL4 [SIGNOR; PMID 31583686]
STAT3 (Signal transducer and activator of transcription 3) induces transcription of SALL4 [ExTRI, NTNU.Curated, SIGNOR, TRRUST, DoRothEA confidence D; PMID 19151334]
TCF7L2 (Transcription factor 7-like 2) induces transcription of SALL4 [ExTRI, GEREDB, NTNU.Curated; PMID 16899215]
hsa-miR-107 targets the mRNA of SALL4 [miRTarBase; PMID 23811124]
hsa-miR-219 targets the mRNA of SALL4 [miRTarBase; PMID 26238082]

Intercellular roles and location: intracellular